MNXR102537: Prostaglandin I2 synthase

Reaction: prostaglandin I2 = prostaglandin H2
Mass and charge balanced.
Compounds:
- prostaglandin I2 (MNXM1197; chebi:57403), C20H31O5, charge -1, SMILES CCCCC[C@H](O)/C=C/[C@@H]1[C@H]2C/C(=C/CCCC(=O)[O-])O[C@H]2C[C@H]1O
- prostaglandin H2 (MNXM730289; chebi:57405), C20H31O5, charge -1, SMILES CCCCC[C@H](O)/C=C/[C@@H]1[C@@H](C/C=C\CCCC(=O)[O-])[C@@H]2C[C@H]1OO2
EC numbers: 5.3.99.4 (prostaglandin-I synthase)

The same reaction in each source database:
- BiGG PGISr (Prostaglandin I2 synthase): Prostaglandin I2 = Prostaglandin H2
- KEGG R02267 ((5Z,13E)-(15S)-9alpha,11alpha-epidioxy-15-hydroxyprosta-5,13-dienoate 6-isomerase): Prostaglandin H2 <=> Prostaglandin I2
- MetaCyc PROSTAGLANDIN-I-SYNTHASE-RXN: prostaglandin H2 => prostaglandin I2
- Rhea 23580: prostaglandin H2 = prostaglandin I2
- SABIO-RK 2234: Prostaglandin H2 = Prostaglandin I2
- ModelSEED rxn01624 ((5Z,13E)-(15S)-9alpha,11alpha-Epidioxy-15-hydroxyprosta-5,13- dienoate 6-isomerase; (5Z,13E)-(15S)-9alpha,11alpha-epidioxy-15-hydroxyprosta-5,13-dienoate 6-isomerase; PGI2 synthase; PGI2 synthetase; R02267; dienoate 6-isomerase; prostacyclin synthase; prostacycline synthetase; prostagladin I2 synthetase; prostaglandin-I synthase): Prostaglandin H2 = PGI2
